Conceptual map of the metabolic alterations in HIV/TB coinfection and the effect of ART
Uncovering metabolic shifts: an ¹H-NMR study on the dual influence of HIV/TB coinfection and ART. Steven Patrick Ahumada Prado, et al. BMC Infect Dis. 2026;26(NA). PMC12817673, F2

Conceptual map of the metabolic alterations in HIV/TB coinfection and the effect of ART. This figure illustrates key metabolic pathway alterations identified in this study. The diagram integrates both mitochondrial and non-mitochondrial cellular processes, with affected metabolites highlighted in red. Annotations next to highlighted metabolites indicate their primary biological classification as gut microbiota (GM), amino acid (AA), energy metabolism (EM), or carbohydrate metabolism (CM), to aid interpretation. Metabolites shown correspond to statistically significant differences reported in Table 2, and for each metabolite, the corresponding line graph depicts the group-mean concentration derived from our study dataset: HIV+/TB+/Tx- (red), HIV+/TB+/Tx+ (blue), and HIV-/TB-/Tx- (green). The pathway arrangement is intended for conceptual clarity and does not represent a direct mechanistic map; arrows indicate general metabolic relationships rather than measured reaction fluxes
